2-Dehydro-D-glucose (cpd01792) in ModelSEED biochemistry

formula C6H10O6, charge 0, mass 178.0; SMILES O=C1[C@H](O)O[C@H](CO)[C@@H](O)[C@@H]1O; InChIKey FYWIDDXZIOQEQU-KAQMDTKVSA-N

Synonyms: 2-dehydro-D-glucopyranose

KEGG C02779; MetaCyc CPD-327

Formed in:
- O2 + D-Glucose => H2O2 + 2-Dehydro-D-glucose (rxn00219, EC 1.1.3.10)
- O2 + beta-D-Glucose => H2O2 + 2-Dehydro-D-glucose (rxn15027, EC 1.1.3.10)
- O2 + alpha-D-Glucose => H2O2 + 2-Dehydro-D-glucose (rxn15028, EC 1.1.3.10)
- D-glucosone => 2-Dehydro-D-glucose (rxn43172)
Consumed in:
- O2 + 2-Dehydro-D-glucose => H2O2 + 2-Dehydro-D-glucono-1,5-lactone (rxn02841, EC 1.1.3.-)
- 2-Dehydro-D-glucose <=> H2O + 2-(dihydroxymethyl)-2-hydroxy-2H-pyran-3(6H)-one (rxn47866)